Enzyme: acyl-lipid omega-(9-4) desaturase
EC 1.14.19.12
Class: Oxidoreductases > Acting on paired donors, with incorporation or reduction of molecular oxygen > With oxidation of a pair of donors resulting in the reduction of O2 to two molecules of water
Systematic name: acyl-[glycerolipid],ferrocytochrome b5:oxygen oxidoreductase [omega(9-4),omega(9-5) cis-dehydrogenating]
Also called: acyl-lipid omega-13 desaturase; acyl-lipid 7-desaturase (ambiguous)

## Reaction
  (1) linoleoyl-[glycerolipid] + 2 ferrocytochrome b5 + O2 + 2 H+ = pinolenoyl-[glycerolipid] + 2 ferricytochrome b5 + 2 H2O
  (2) alpha-linolenoyl-[glycerolipid] + 2 ferrocytochrome b5 + O2 + 2 H+ = coniferonoyl-[glycerolipid] + 2 ferricytochrome b5 + 2 H2O

## Reactions in KEGG
  Linoleoyl-[glycerolipid] + 2 Ferrocytochrome b5 + Oxygen + 2 H+ <=> Pinolenoyl-[glycerolipid] + 2 Ferricytochrome b5 + 2 H2O (R11644)
  alpha-Linolenoyl-[glycerolipid] + 2 Ferrocytochrome b5 + Oxygen + 2 H+ <=> Coniferonoyl-[glycerolipid] + 2 Ferricytochrome b5 + 2 H2O (R11645)

## Substrates
  linoleoyl-[glycerolipid]; ferrocytochrome b5; O2; H+; alpha-linolenoyl-[glycerolipid]

## Products
  pinolenoyl-[glycerolipid]; ferricytochrome b5; H2O; coniferonoyl-[glycerolipid]

## Comment
  The enzyme, characterized from the green alga Chlamydomonas reinhardtii, is a front-end desaturase that introduces a cis double bond in omega9 unsaturated C18 or C20 fatty acids incorporated into lipids, at a position 4 carbon atoms from the existing omega9 bond, towards the carboxy end of the fatty acid (at the omega13 position). When acting on 20:2Delta(11,14) and 20:3Delta(11,14,17) substrates it introduces the new double bond between carbons 7 and 8. The enzyme contains a cytochrome b5 domain that acts as the direct electron donor for the active site of the desaturase.

## Orthologs
  acyl-lipid omega-(9-4) desaturase (DES, K21706)

## History
  EC 1.14.19.12 created 2015

## References
  Kajikawa M et al. A front-end desaturase from Chlamydomonas reinhardtii produces pinolenic and coniferonic acids by omega13 desaturation in methylotrophic yeast and tobacco. Plant Cell Physiol 47:64-73 (2006) PMID:16267098
